RHEA:38571: a 1,2-diacyl-sn-glycero-3-phosphocholine(in) = a 1,2-diacyl-sn-glycero-3-phosphocholine(out)

Left side:
- a 1,2-diacyl-sn-glycero-3-phosphocholine [1,2-diacyl-sn-glycero-3-phosphocholine] (inside): CHEBI:57643; formula C10H18NO8PR2, charge 0; SMILES [1*]C(=O)OC[C@H](COP(=O)([O-])OCC[N+](C)(C)C)OC([2*])=O
Right side:
- a 1,2-diacyl-sn-glycero-3-phosphocholine [1,2-diacyl-sn-glycero-3-phosphocholine] (outside): CHEBI:57643; formula C10H18NO8PR2, charge 0; SMILES [1*]C(=O)OC[C@H](COP(=O)([O-])OCC[N+](C)(C)C)OC([2*])=O
Reaction SMILES (left to right): [1*]C(=O)OC[C@]([H])(COP(=O)([O-])OCC[N+](C)(C)C)OC([2*])=O>>[1*]C(=O)OC[C@]([H])(COP(=O)([O-])OCC[N+](C)(C)C)OC([2*])=O
Status: approved, transport across a membrane, chemically balanced.
Cross-references: Reactome R-HSA-9956308.1

Enzymes curated in Swiss-Prot (180 proteins, 57 organisms):
- Bos taurus (Bovine): CLPTM1L, Lipid scramblase CLPTM1L (A2VE61; by similarity); SERINC3, Serine incorporator 3 (A4FUZ5; by similarity); ANO4, Anoctamin-4 (A6QLE6; physiological direction right-to-left; by similarity); PCTP, Phosphatidylcholine transfer protein (P02720; by similarity); VDAC1, Non-selective voltage-gated ion channel VDAC1 (P45879; by similarity); MTTP, Microsomal triglyceride transfer protein large subunit (P55156; physiological direction left-to-right; by similarity); VDAC2, Non-selective voltage-gated ion channel VDAC2 (P68002; by similarity); VMP1, Vacuole membrane protein 1 (Q0VCK9; by similarity); PITPNA, Phosphatidylinositol transfer protein alpha isoform (Q2HJ54; physiological direction left-to-right; experimental; PMID:7654206); ATG9A, Autophagy-related protein 9A (Q3T904; by similarity); PLSCR2, Phospholipid scramblase 2 (Q3ZBG9; by similarity); SERINC2, Serine incorporator 2 (Q58CW5; by similarity); PITPNB, Phosphatidylinositol transfer protein beta isoform (Q9TR36; physiological direction left-to-right; experimental; PMID:7654206)
- Drosophila melanogaster (Fruit fly): Mtp, Microsomal triacylglycerol transfer protein (Q9VIH3; experimental; PMID:16478722)
- Homo sapiens (Human): ANO9, Anoctamin-9 (A1A5B4; physiological direction right-to-left; by similarity); PLSCR1, Phospholipid scramblase 1 (O15162; physiological direction left-to-right and right-to-left; experimental; PMID:10770950, PMID:18629440, PMID:23590222, PMID:23659204, PMID:24343571, PMID:24648509, PMID:8663431, PMID:9218461, PMID:9485382, PMID:9572851); VDAC1, Non-selective voltage-gated ion channel VDAC1 (P21796; experimental; PMID:38065946); VDAC2, Non-selective voltage-gated ion channel VDAC2 (P45880; experimental; PMID:38065946); PITPNB, Phosphatidylinositol transfer protein beta isoform (P48739; physiological direction left-to-right; experimental; PMID:18636990, PMID:20332109); PLTP, Phospholipid transfer protein (P55058; physiological direction left-to-right; experimental; PMID:11013307, PMID:19321130, PMID:21515415, PMID:29883800, PMID:7654777, PMID:9132017); MTTP, Microsomal triglyceride transfer protein large subunit (P55157; physiological direction left-to-right; experimental; PMID:16478722, PMID:8876250); PITPNA, Phosphatidylinositol transfer protein alpha isoform (Q00169; physiological direction left-to-right; experimental; PMID:14962392, PMID:15522822, PMID:22822086); SERINC3, Serine incorporator 3 (Q13530; experimental; PMID:37474505); ANO4, Anoctamin-4 (Q32M45; physiological direction right-to-left; by similarity); ANO6, Anoctamin-6 (Q4KMQ2; by similarity); TMEM41B, Transmembrane protein 41B (Q5BJD5; experimental; PMID:33850023, PMID:33929485, PMID:34015269); TMEM63B, Mechanosensitive cation channel TMEM63B (Q5T3F8; by similarity); ATG9B, Autophagy-related protein 9B (Q674R7; by similarity); ANO7, Anoctamin-7 (Q6IWH7; physiological direction right-to-left; by similarity); ATG9A, Autophagy-related protein 9A (Q7Z3C6; experimental; PMID:33106659, PMID:33850023); SERINC5, Serine incorporator 5 (Q86VE9; experimental; PMID:37474505); VMP1, Vacuole membrane protein 1 (Q96GC9; experimental; PMID:33850023, PMID:33929485); CLPTM1L, Lipid scramblase CLPTM1L (Q96KA5; experimental; PMID:35344438); SERINC2, Serine incorporator 2 (Q96SA4; experimental; PMID:37474505); ANO3, Anoctamin-3 (Q9BYT9; physiological direction right-to-left; by similarity); STARD7, StAR-related lipid transfer protein 7, mitochondrial (Q9NQZ5; experimental; PMID:29301859, PMID:34416390); PLSCR4, Phospholipid scramblase 4 (Q9NRQ2; physiological direction left-to-right and right-to-left; experimental; PMID:23089641); PLSCR3, Phospholipid scramblase 3 (Q9NRY6; physiological direction left-to-right; experimental; PMID:29337693); PLSCR2, Phospholipid scramblase 2 (Q9NRY7; curator inference; PMID:24648509); PCTP, Phosphatidylcholine transfer protein (Q9UKL6; experimental; PMID:12055623)
- Mus musculus (Mouse): Ano3, Anoctamin-3 (A2AHL1; physiological direction right-to-left; experimental; PMID:23532839); Mttp, Microsomal triglyceride transfer protein large subunit (O08601; physiological direction left-to-right; by similarity); Pctp, Phosphatidylcholine transfer protein (P53808; by similarity); Pitpna, Phosphatidylinositol transfer protein alpha isoform (P53810; physiological direction left-to-right; experimental; PMID:8049244); Pitpnb, Phosphatidylinositol transfer protein beta isoform (P53811; physiological direction left-to-right; by similarity); Pltp, Phospholipid transfer protein (P55065; physiological direction left-to-right; experimental; PMID:7615508, PMID:7654777); Plscr4, Phospholipid scramblase 4 (P58196; physiological direction left-to-right and right-to-left; by similarity); Ano9, Anoctamin-9 (P86044; physiological direction right-to-left; experimental; PMID:23532839); Ano7, Anoctamin-7 (Q14AT5; physiological direction right-to-left; experimental; PMID:23532839); Tmem63b, Mechanosensitive cation channel TMEM63B (Q3TWI9; experimental; PMID:39424995); Vdac2, Non-selective voltage-gated ion channel VDAC2 (Q60930; by similarity); Vdac1, Non-selective voltage-gated ion channel VDAC1 (Q60932; by similarity); Atg9a, Autophagy-related protein 9A (Q68FE2; by similarity); Atg9b, Autophagy-related protein 9B (Q6EBV9; by similarity); Ano6, Anoctamin-6 (Q6P9J9; experimental; PMID:23532839); Serinc5, Serine incorporator 5 (Q8BHJ6; by similarity); Clptm1l, Lipid scramblase CLPTM1L (Q8BXA5; by similarity); Ano4, Anoctamin-4 (Q8C5H1; physiological direction right-to-left; experimental; PMID:23532839); Serinc2, Serine incorporator 2 (Q8K0E7; by similarity); Tmem41b, Transmembrane protein 41B (Q8K1A5; by similarity); Stard7, StAR-related lipid transfer protein 7, mitochondrial (Q8R1R3; experimental; PMID:32071354); Vmp1, Vacuole membrane protein 1 (Q99KU0; by similarity); Plscr2, Phospholipid scramblase 2 (Q9DCW2; by similarity); Plscr3, Phospholipid scramblase 3 (Q9JIZ9; physiological direction left-to-right and right-to-left; by similarity); Plscr1, Phospholipid scramblase 1 (Q9JJ00; physiological direction left-to-right and right-to-left; by similarity); Serinc3, Serine incorporator 3 (Q9QZI9; by similarity)
- Plasmodium chabaudi chabaudi: PCHAS_020730, StAR-related lipid transfer protein (A0A4V6M8U2; experimental; PMID:24043620)
- Plasmodium falciparum (isolate 3D7): PF3D7_0104200, StAR-related lipid transfer protein (Q8I298; experimental; PMID:24043620)
- Plasmodium knowlesi (strain H): PKH_020910, StAR-related lipid transfer protein (A0A384KPW4; experimental; PMID:24043620)
- Rattus norvegicus (Rat): Mttp, Microsomal triglyceride transfer protein large subunit (D4A1W8; physiological direction left-to-right; experimental; PMID:16478722); Pitpna, Phosphatidylinositol transfer protein alpha isoform (P16446; physiological direction left-to-right; experimental; PMID:7568025); Pctp, Phosphatidylcholine transfer protein (P53809; by similarity); Pitpnb, Phosphatidylinositol transfer protein beta isoform (P53812; physiological direction left-to-right; by similarity); Plscr1, Phospholipid scramblase 1 (P58195; physiological direction left-to-right and right-to-left; by similarity); Vdac2, Non-selective voltage-gated ion channel VDAC2 (P81155; by similarity); Tmem41b, Transmembrane protein 41B (Q5FVN2; by similarity); Atg9a, Autophagy-related protein 9A (Q5FWU3; by similarity); Serinc5, Serine incorporator 5 (Q63175; by similarity); Ano7, Anoctamin-7 (Q6IFT6; physiological direction right-to-left; by similarity); Plscr3, Phospholipid scramblase 3 (Q6QBQ4; physiological direction left-to-right and right-to-left; by similarity); Vmp1, Vacuole membrane protein 1 (Q91ZQ0; by similarity); Vdac1, Non-selective voltage-gated ion channel VDAC1 (Q9Z2L0; by similarity)
- Saccharomyces cerevisiae (strain ATCC 204508 / S288c) (Baker's yeast): SEC14, SEC14 cytosolic factor (P24280; physiological direction left-to-right; experimental; PMID:10848624); ATG2, Autophagy-related protein 2 (P53855; by similarity); ATG9, Autophagy-related protein 9 (Q12142; experimental; PMID:33106658, PMID:33439214)
- Schizosaccharomyces pombe (strain 972 / ATCC 24843) (Fission yeast): atg9, Autophagy-related protein 9 (O74312; by similarity); atg2, Autophagy-related protein 2 (O94649; experimental; PMID:30911189)
- Aspergillus clavatus (strain ATCC 1007 / CBS 513.65 / DSM 816 / NCTC 3887 / NRRL 1 / QM 1276 / 107): atg9, Autophagy-related protein 9 (A1CU77; by similarity); atg2, Autophagy-related protein 2 (A1CUF9; by similarity)
- Aspergillus fischeri (strain ATCC 1020 / DSM 3700 / CBS 544.65 / FGSC A1164 / JCM 1740 / NRRL 181 / WB 181) (Neosartorya fischeri): atg9, Autophagy-related protein 9 (A1DNW0; by similarity); atg2, Autophagy-related protein 2 (A1DP40; by similarity)
- Aspergillus fumigatus (strain ATCC MYA-4609 / CBS 101355 / FGSC A1100 / Af293) (Neosartorya fumigata): atg2, Autophagy-related protein 2 (Q4WLK5; by similarity); atg9, Autophagy-related protein 9 (Q4WLT9; by similarity)
- Aspergillus nidulans (strain FGSC A4 / ATCC 38163 / CBS 112.46 / NRRL 194 / M139) (Emericella nidulans): atg2, Autophagy-related protein 2 (Q5B1T9; by similarity); atg9, Autophagy-related protein 9 (Q5B6U6; by similarity)
- Aspergillus niger (strain ATCC MYA-4892 / CBS 513.88 / FGSC A1513): atg9, Autophagy-related protein 9 (A2QLJ9; by similarity); atg2, Autophagy-related protein 2 (A2QSC9; by similarity)
- Aspergillus oryzae (strain ATCC 42149 / RIB 40) (Yellow koji mold): atg2, Autophagy-related protein 2 (Q2ULE1; by similarity); atg9, Autophagy-related protein 9 (Q2UUT6; by similarity)
- Aspergillus terreus (strain NIH 2624 / FGSC A1156): atg2, Autophagy-related protein 2 (Q0CSI0; by similarity)
- Botrytis cinerea (strain B05.10) (Noble rot fungus) (Botryotinia fuckeliana): atg2, Autophagy-related protein 2 (A6S7C7; by similarity)
- Candida albicans (strain SC5314 / ATCC MYA-2876) (Yeast): SPO72, Autophagy-related protein 2 (Q59X11; by similarity); ATG9, Autophagy-related protein 9 (Q5ANC9; by similarity)
- Candida glabrata (strain ATCC 2001 / BCRC 20586 / JCM 3761 / NBRC 0622 / NRRL Y-65 / CBS 138) (Yeast) (Nakaseomyces glabratus): ATG2, Autophagy-related protein 2 (Q6FP05; by similarity); ATG9, Autophagy-related protein 9 (Q6FQT7; by similarity)
- Chaetomium globosum (strain ATCC 6205 / CBS 148.51 / DSM 1962 / NBRC 6347 / NRRL 1970) (Soil fungus): ATG2, Autophagy-related protein 2 (Q2GYD8; by similarity)
- Coccidioides immitis (strain RS) (Valley fever fungus): ATG9, Autophagy-related protein 9 (Q1E6Q3; by similarity); ATG2, Autophagy-related protein 2 (Q1E702; by similarity)
- Cryptococcus deneoformans (strain B-3501A) (Cryptococcus neoformans var. neoformans serotype D): ATG2, Autophagy-related protein 2 (P0CM31; by similarity); ATG9, Autophagy-related protein 9 (P0CM41; by similarity)
- Cryptococcus deneoformans (strain JEC21 / ATCC MYA-565) (Cryptococcus neoformans var. neoformans serotype D): ATG2, Autophagy-related protein 2 (P0CM30; by similarity); ATG9, Autophagy-related protein 9 (P0CM40; by similarity)
- Cryptococcus gattii (Filobasidiella gattii) (Cryptococcus bacillisporus): ATG9, Autophagy-related protein 9 (Q6TGJ4; by similarity)
- Danio rerio (Zebrafish) (Brachydanio rerio): mttp, Microsomal triglyceride transfer protein large subunit (A0A0R4IVV0; physiological direction left-to-right; by similarity); tmem41b, Transmembrane protein 41B (A1A5V7; by similarity); clptm1l, Lipid scramblase CLPTM1L (Q6DHU1; by similarity); vmp1, Vacuole membrane protein 1 (Q6NYY9; by similarity); serinc5, Serine incorporator 5 (Q803X0; by similarity)
- Debaryomyces hansenii (strain ATCC 36239 / CBS 767 / BCRC 21394 / JCM 1990 / NBRC 0083 / IGC 2968) (Yeast) (Torulaspora hansenii): ATG2, Autophagy-related protein 2 (Q6BTX0; by similarity); ATG9, Autophagy-related protein 9 (Q6BW58; by similarity)
- Dictyostelium discoideum (Social amoeba): atg9, Autophagy-related protein 9 (Q54NA3; by similarity); vmp1, Vacuole membrane protein 1 homolog (Q54NL4; by similarity)
- Eremothecium gossypii (strain ATCC 10895 / CBS 109.51 / FGSC 9923 / NRRL Y-1056) (Yeast) (Ashbya gossypii): ATG9, Autophagy-related protein 9 (Q75A48; by similarity); ATG2, Autophagy-related protein 2 (Q75E74; by similarity)
- Gallus gallus (Chicken): TMEM41B, Transmembrane protein 41B (Q5ZIL6; by similarity); CLPTM1L, Lipid scramblase CLPTM1L (Q5ZKJ0; by similarity)
- Gibberella zeae (strain ATCC MYA-4620 / CBS 123657 / FGSC 9075 / NRRL 31084 / PH-1) (Wheat head blight fungus) (Fusarium graminearum): ATG2, Autophagy-related protein 2 (I1S0P7; by similarity); ATG9, Autophagy-related protein 9 (I1S9X9; by similarity)
- Histoplasma mississippiense (Darling's disease fungus): ATG2, Autophagy-related protein 2 (A6R6E3; by similarity)
- Kluyveromyces lactis (strain ATCC 8585 / CBS 2359 / DSM 70799 / NBRC 1267 / NRRL Y-1140 / WM37) (Yeast) (Candida sphaerica): ATG2, Autophagy-related protein 2 (Q6CQ43; by similarity); ATG9, Autophagy-related protein 9 (Q6CT08; by similarity)
- Kluyveromyces marxianus (strain DMKU3-1042 / BCC 29191 / NBRC 104275) (Yeast) (Candida kefyr): ATG2, Autophagy-related protein 2 (W0TCD0; by similarity); ATG9, Autophagy-related protein 9 (W0TIW1; by similarity)
- Komagataella pastoris (Yeast) (Pichia pastoris): ATG9, Autophagy-related protein 9 (Q876N4; by similarity); ATG2, Autophagy-related protein 2 (Q9HFR4; by similarity)
- Macaca fascicularis (Crab-eating macaque) (Cynomolgus monkey): SERINC5, Serine incorporator 5 (Q4R6L9; by similarity)
- Meleagris gallopavo (Wild turkey): VDAC2, Non-selective voltage-gated ion channel VDAC2 (P82013; by similarity)
- Mesocricetus auratus (Golden hamster): MTTP, Microsomal triglyceride transfer protein large subunit (P55158; physiological direction left-to-right; by similarity); VDAC2, Non-selective voltage-gated ion channel VDAC2 (P86223; by similarity)
- Meyerozyma guilliermondii (strain ATCC 6260 / CBS 566 / DSM 6381 / JCM 1539 / NBRC 10279 / NRRL Y-324) (Yeast) (Candida guilliermondii): ATG9, Autophagy-related protein 9 (A5DEX5; by similarity)
- Mycosarcoma maydis (Corn smut fungus) (Ustilago maydis): ATG9, Autophagy-related protein 9 (Q4P683; by similarity); ATG2, Autophagy-related protein 2 (Q4PFE7; by similarity)
- Neurospora crassa (strain ATCC 24698 / 74-OR23-1A / CBS 708.71 / DSM 1257 / FGSC 987): apg-7, Autophagy-related protein 9 (Q7S4D7; by similarity); apg-2, Autophagy-related protein 2 (Q871L5; by similarity)
- Oryctolagus cuniculus (Rabbit): PITPNA, Phosphatidylinositol transfer protein alpha isoform (P48738; physiological direction left-to-right; by similarity); VDAC2, Non-selective voltage-gated ion channel VDAC2 (P68003; by similarity); VDAC1, Non-selective voltage-gated ion channel VDAC1 (Q9TT15; by similarity)
- Ovis aries (Sheep): VDAC1, Non-selective voltage-gated ion channel VDAC1 (A0A6P7EFR0; by similarity)
- Parastagonospora nodorum (strain SN15 / ATCC MYA-4574 / FGSC 10173) (Glume blotch fungus) (Phaeosphaeria nodorum): ATG9, Autophagy-related protein 9 (Q0UYL2; by similarity)
- Penicillium rubens (strain ATCC 28089 / DSM 1075 / NRRL 1951 / Wisconsin 54-1255) (Penicillium chrysogenum): atg2, Autophagy-related protein 2 (A7KAL3; by similarity); atg9, Autophagy-related protein 9 (A7KAM0; by similarity)
- Pichia angusta (Yeast) (Hansenula polymorpha): ATG2, Autophagy-related protein 2 (A7KAI1; by similarity); ATG9, Autophagy-related protein 9 (A7KAI7; by similarity)
- Podospora anserina (Pleurage anserina): ATG9, Autophagy-related protein 9 (Q875A7; by similarity)
- Pongo abelii (Sumatran orangutan) (Pongo pygmaeus abelii): SERINC3, Serine incorporator 3 (Q5R533; by similarity); PITPNB, Phosphatidylinositol transfer protein beta isoform (Q5R6F0; physiological direction left-to-right; by similarity); CLPTM1L, Lipid scramblase CLPTM1L (Q5R7B1; by similarity); VMP1, Vacuole membrane protein 1 (Q5R9K4; by similarity); TMEM41B, Transmembrane protein 41B (Q5RBZ8; by similarity); ATG9A, Autophagy-related protein 9A (Q5RCS0; by similarity)
- Pyricularia oryzae (strain 70-15 / ATCC MYA-4617 / FGSC 8958) (Rice blast fungus) (Magnaporthe oryzae): ATG9, Autophagy-related protein 9 (Q51WZ9; by similarity); ATG2, Autophagy-related protein 2 (Q51ZN8; by similarity)
- Saccharomyces cerevisiae (strain YJM789) (Baker's yeast): ATG2, Autophagy-related protein 2 (A6ZRK1; by similarity); ATG9, Autophagy-related protein 9 (A6ZXH8; by similarity)
- Scheffersomyces stipitis (strain ATCC 58785 / CBS 6054 / NBRC 10063 / NRRL Y-11545) (Yeast) (Pichia stipitis): ATG2, Autophagy-related protein 2 (A3LT28; by similarity); ATG9, Autophagy-related protein 9 (A3LZS3; by similarity)
- Sclerotinia sclerotiorum (strain ATCC 18683 / 1980 / Ss-1) (White mold) (Whetzelinia sclerotiorum): atg2, Autophagy-related protein 2 (A7E6F5; by similarity); atg9, Autophagy-related protein 9 (A7ERK1; by similarity)
- Sus scrofa (Pig): MTTP, Microsomal triglyceride transfer protein large subunit (Q865F1; physiological direction left-to-right; by similarity); VDAC2, Non-selective voltage-gated ion channel VDAC2 (Q9MZ15; by similarity); VDAC1, Non-selective voltage-gated ion channel VDAC1 (Q9MZ16; by similarity)
- Vanderwaltozyma polyspora (strain ATCC 22028 / DSM 70294 / BCRC 21397 / CBS 2163 / NBRC 10782 / NRRL Y-8283 / UCD 57-17) (Kluyveromyces polysporus): ATG2, Autophagy-related protein 2 (A7TM79; by similarity); ATG9, Autophagy-related protein 9 (A7TR50; by similarity)
- Xenopus laevis (African clawed frog): vdac2, Non-selective voltage-gated ion channel VDAC2 (P81004; by similarity); tmem41b, Transmembrane protein 41B (Q5U4K5; by similarity); vmp1, Vacuole membrane protein 1 (Q6INE8; by similarity)
- Xenopus tropicalis (Western clawed frog) (Silurana tropicalis): tmem41b, Transmembrane protein 41B (A4II98; by similarity); vmp1, Vacuole membrane protein 1 (Q68EQ9; by similarity)
- Yarrowia lipolytica (strain CLIB 122 / E 150) (Yeast) (Candida lipolytica): ATG9, Autophagy-related protein 9 (Q6C2F5; by similarity); ATG2, Autophagy-related protein 2 (Q6C6M0; by similarity)

Literature: PMID:10079112, PMID:7654206, PMID:28821867, PMID:7654777, PMID:8063752, PMID:9132017, PMID:35344438, PMID:18629440, PMID:22822086, PMID:29301859
